Type: protein
Organism: Homo sapiens

Curated causal relations that act on it:
1. CDK8 (Cyclin-dependent kinase 8) destabilizes [this protein] by phosphorylation.
  Evidence (PMID 29212878; Homo sapiens): Here, cyclin C-Cdk8 phosphorylation of [this protein] most likely primes the phosphodegron for destruction.
2. FBXW7 (F-box/WD repeat-containing protein 7) destabilizes [this protein] by ubiquitination; acting in SCF-FBW7; target in CKM complex.
  Evidence (PMID 23322298; Homo sapiens, HEK-293 cell): The SCF-Fbw7 ubiquitin ligase degrades [this protein] and MED13L and regulates CDK8 module association with Mediator. We show that Fbw7, a tumor suppressor and ubiquitin ligase, binds to CDK8-Mediator and targets [this protein]/13L for degradation. [this protein]/13L physically link the CDK8 module to Mediator, and Fbw7 loss increases CDK8 module-Mediator association.
3. SCF-FBW7 (complex: SKP1, CUL1, FBXW7) destabilizes [this protein] by ubiquitination; target in CKM complex.
  Evidence (PMID 23322298; Homo sapiens, HEK-293 cell): The SCF-Fbw7 ubiquitin ligase degrades [this protein] and MED13L and regulates CDK8 module association with Mediator. We show that Fbw7, a tumor suppressor and ubiquitin ligase, binds to CDK8-Mediator and targets [this protein]/13L for degradation. [this protein]/13L physically link the CDK8 module to Mediator, and Fbw7 loss increases CDK8 module-Mediator association.

Regulated entity: MED13
Identifier: Q9UHV7
Protein name: Mediator of RNA polymerase II transcription subunit 13